Organism: Aeromonas salmonicida subsp. salmonicida A449
Source: RegPrecise 3
Regulator type: Transcription factor
Regulation mode: repressor
Size: 5 genes in 2 operons
Method: comparative genomics reconstruction; positions are relative to the first gene's start codon

Regulated operons:
- COG3314. Site: AGCATTGTATATACAATTCG at -61 (score 4.9). Genes: COG3314 (ASA_2086): Predicted histidine uptake transporter.
- hutI-hutG2-hutU-hutH. Sites: TTAATTGTATATACATATTG at -159 (score 5.2); GATAATGTATATACATTTAG at -28 (score 4.6). Genes: hutI (ASA_3955): Imidazolonepropionase (EC 3.5.2.7); hutG2 (ASA_3954): Formiminoglutamase (EC 3.5.3.8); hutU (ASA_3953): Urocanate hydratase (EC 4.2.1.49); hutH (ASA_3952): Histidine ammonia-lyase (EC 4.3.1.3).

Regulon: HutC regulon
Biological process: Histidine utilization
Effector: cis-Urocanic acid
Regulator family: GntR/Others
Regulator locus tag: ASA_3956
Regulog: HutC - Psychromonadaceae/Aeromonadales
